Pathway figure: Genetic blockade of autophagy in endothelial cells (ECs) fosters tumor angiogenesis while systemic treatment with chloroquine (CQ) induces vessel normalization
Paper: Autophagy in endothelial cells and tumor angiogenesis. Marco B. Schaaf, et al. Cell Death Differ. 2019 Apr;26(4):665-679. PMC6460396, F4
Candidate Homo sapiens genes, from OCR of the figure and alias matching: NOTCH3, NOTCH2, NOTCH1, NOTCH4

Caption: Genetic blockade of autophagy in endothelial cells (ECs) fosters tumor angiogenesis while systemic treatment with chloroquine (CQ) induces vessel normalization. Left: tumor vasculature is in a state of continuous remodeling due to imbalanced pro- and anti-angiogenic signaling in the tumor microenvironment. CQ treatment induces (right) vessel normalization in tumors, mainly by activating NOTCH1 signaling pathway during its endocytic route. Enhanced NOTCH1 signaling promotes the quiescent EC phenotype. As a result, vessel functionality and structure are improved. Autophagy is heightened in tumor-associated ECs as an adaptive response to overcome metabolic stress and/or as an attempt to reinstate quiescence through reducing oxidative stress. EC-specific genetic impairment of autophagy is associated with a highly angiogenic vascular phenotype. These differential effects on EC function should be taken into consideration when devising interventions aiming to modulate autophagy or the endo-lysososmal system in anticancer therapy
